# Tgfb2
Organism: Mus musculus
Protein name: Transforming growth factor beta-2 proprotein

Ligands in cell-cell communication lists:
- A0A3Q4EGK3: listed by OmniPath ligrecextra; inhibition
- Dcn (Decorin): listed by OmniPath ligrecextra; inhibition
- Emilin1 (EMILIN-1): listed by OmniPath ligrecextra; inhibition; PMID 21900405, 16474430, 17934056, 20519943, 2190045, 14557817
- Fmod (Fibromodulin): listed by OmniPath ligrecextra; inhibition; PMID 8093006
- Fst (Follistatin): listed by OmniPath ligrecextra; stimulation
- Inhba (Inhibin beta A chain): listed by OmniPath ligrecextra; inhibition
- Inhbb (Inhibin beta B chain): listed by OmniPath ligrecextra; inhibition
- Inhbc (Inhibin beta C chain): listed by OmniPath ligrecextra; inhibition
- Inhbe (Inhibin beta E chain): listed by OmniPath ligrecextra; inhibition
- Lefty1 (Left-right determination factor 1): listed by OmniPath ligrecextra; inhibition
- Lefty2 (Left-right determination factor 2): listed by OmniPath ligrecextra; inhibition
- Q80YQ1: listed by OmniPath ligrecextra; stimulation; PMID 21900405, 22943793, 8349738